Cas phosphorylation regulates focal adhesion assembly.
Source: Biofactoid, through Pathway Commons. Organism: Homo sapiens.
The pairs below are inferred automatically from reactions and complexes. Any citations are for those, not for the pair itself.

Relations between its molecules:
SOCS6 changes the state of BCAR1.

Genes (2): BCAR1, SOCS6